putative uridylyltransferase
KEGG ortholog K11442
EC: 2.7.7.-

Functional classification:
KEGG Orthology (KO) > Not Included in Pathway or Brite > Unclassified: metabolism > Enzymes with EC numbers

Cross-references:
COG: COG4284
